Left side:
- 20S,23-dihydroxycholecalciferol [(20S,23)-dihydroxyvitamin D3]: CHEBI:91306; formula C27H44O3, charge 0; SMILES C=C1CC[C@H](O)C/C1=C/C=C1\CCC[C@@]2(C)[C@H]1CC[C@@H]2[C@@](C)(O)CC(O)CC(C)C
- O2 [dioxygen]: CHEBI:15379; formula O2, charge 0; SMILES O=O
- 2 x reduced [adrenodoxin]: GENERIC:9998; reactive part [2Fe-2S](1+) (CHEBI:33738)
- 2 x H(+) [hydron]: CHEBI:15378; formula H, charge 1; SMILES [H+]
Right side:
- 20S,23,24-trihydroxycholecalciferol [(20S,23,24)-trihydroxyvitamin D3]: CHEBI:91307; formula C27H44O4, charge 0; SMILES C=C1CC[C@H](O)C/C1=C/C=C1\CCC[C@@]2(C)[C@H]1CC[C@@H]2[C@@](C)(O)CC(O)C(O)C(C)C
- H2O [water]: CHEBI:15377; formula H2O, charge 0; SMILES O
- 2 x oxidized [adrenodoxin]: GENERIC:9999; reactive part [2Fe-2S](2+) (CHEBI:33737)
Reaction SMILES (left to right): [H][C@]1([C@@](C)(O)CC(O)CC(C)C)CC[C@@]2([H])/C(=C/C=C3/C[C@@H](O)CCC3=C)CCC[C@]12C.S1[Fe]S[Fe+]1.S1[Fe]S[Fe+]1.O=O.[H+].[H+]>>[H][C@]1([C@@](C)(O)CC(O)C(O)C(C)C)CC[C@@]2([H])/C(=C/C=C3/C[C@@H](O)CCC3=C)CCC[C@]12C.S1[Fe+]S[Fe+]1.S1[Fe+]S[Fe+]1.[H]O[H]
Status: approved, chemically balanced.

Enzymes curated in Swiss-Prot (2 proteins, 2 organisms):
- Rattus norvegicus (Rat): Cyp24a1, 1,25-dihydroxyvitamin D(3) 24-hydroxylase, mitochondrial (Q09128; physiological direction left-to-right; experimental; PMID:25727742)
- Mus musculus (Mouse): Cyp24a1, 1,25-dihydroxyvitamin D(3) 24-hydroxylase, mitochondrial (Q64441; physiological direction left-to-right; by similarity)

Literature: PMID:25727742

These participants make up RHEA:49392: 20S,23-dihydroxycholecalciferol + 2 reduced [adrenodoxin] + O2 + 2 H(+) = 20S,23,24-trihydroxycholecalciferol + 2 oxidized [adrenodoxin] + H2O
